Relations of Homo sapiens NDUFAF5 in Comparative Toxicogenomics Database, through Pathway Commons

NDUFAF5 is affected by Arsenic [PMID 25304211]; N(alpha)-methyl-L-tryptophan [PMID 31054353]; Zinc deficiency [PMID 16870260]; arsenite(3-) [PMID 23974009]; dicrotophos [PMID 28302478]; leflunomide [PMID 28988120, 29427785]; lipopolysaccharide [PMID 31059760]; methyl methanesulfonate [PMID 23649840]; nickel sulfate [PMID 22714537]; paracetamol [PMID 25704631, 31059760]; perfluorooctanoic acid [PMID 26879310]; sodium arsenite [PMID 22714537]; zinc dichloride [PMID 16870260].